bis(cysteinato)zincate(lI)
Mus musculus, Comparative Toxicogenomics Database, MeSH C583563

Bis(cysteinato)zincate(lI) results in increased expression of mRNA:
- Hmox1, Mt1 (PMID 23085594)

Interactions in context:
- MTF1 gene mutant form promotes the reaction [bis(cysteinato)zincate(lI) results in increased expression of HMOX1 mRNA] (PMID 23085594)
- MTF1 gene mutant form inhibits the reaction [bis(cysteinato)zincate(lI) results in increased expression of MT1 mRNA] (PMID 23085594)
- MTF1 results in increased susceptibility to bis(cysteinato)zincate(lI) (PMID 23085594)
